COPS4: innate immunity interactions
Curated in InnateDB. Organism: Homo sapiens.

NEDD8 physically associates with COPS4 (physical association). anti tag coimmunoprecipitation, epithelial cell, embryonic kidney cell line, PMID 21145461